A molecular map in Homo sapiens.

Interactions:
1. FcepsilonR1 (2xFCER1G {phosphorylated}:FCER1A:MS4A2 {phosphorylated}) [MAST CELL] + 2xIgE => FcepsilonR1 complex (2xFcepsilonR1 (2xFCER1G:FCER1A:MS4A2):2xIgE) [MAST CELL]
2. FcepsilonR1 complex (2xFcepsilonR1 (2xFCER1G:FCER1A:MS4A2):2xIgE) [MAST CELL] + Allergen => FcepsilonR1 complex (2xFcepsilonR1 (2xFCER1G:MS4A2:FCER1A):Allergen:2xIgE) [MAST CELL]
3. FcepsilonR1 complex (2xFcepsilonR1 (2xFCER1G:MS4A2:FCER1A):Allergen:2xIgE) [MAST CELL] => FcepsilonR1 complex (2xFcepsilonR1 (2xFCER1G {phosphorylated}:FCER1A:MS4A2 {phosphorylated}):Allergen:2xIgE) [MAST CELL]
4. FcepsilonR1 complex (2xFcepsilonR1 (2xFCER1G {phosphorylated}:FCER1A:MS4A2 {phosphorylated}):Allergen:2xIgE) [MAST CELL] + LYN [MAST CELL] => FcepsilonR1 complex (2xFcepsilonR1 (2xFCER1G {phosphorylated}:FCER1A:MS4A2 {phosphorylated}):Allergen:2xIgE:LYN) [MAST CELL]
5. FcepsilonR1 complex (2xFcepsilonR1 (2xFCER1G {phosphorylated}:FCER1A:MS4A2 {phosphorylated}):Allergen:2xIgE:LYN) [MAST CELL] + SYK [MAST CELL] => FcepsilonR1 complex (2xFcepsilonR1 (2xFCER1G {phosphorylated}:FCER1A:MS4A2 {phosphorylated}):Allergen:SYK:2xIgE:LYN) [MAST CELL]
6. FcepsilonR1 complex (2xFcepsilonR1 (2xFCER1G {phosphorylated}:FCER1A:MS4A2 {phosphorylated}):Allergen:SYK:2xIgE:LYN) [MAST CELL] => FcepsilonR1 complex (2xFcepsilonR1 (2xFCER1G {phosphorylated}:FCER1A:MS4A2 {phosphorylated}):Allergen:2xIgE:SYK {phosphorylated}:LYN) [MAST CELL]
7. NTAL [MAST CELL] => NTAL {phosphorylated} [MAST CELL] (catalysed by FcepsilonR1 complex (2xFcepsilonR1 (2xFCER1G {phosphorylated}:FCER1A:MS4A2 {phosphorylated}):Allergen:2xIgE:SYK {phosphorylated}:LYN) [MAST CELL])
8. LAT2 [MAST CELL] => LAT2 {phosphorylated} [MAST CELL] (catalysed by FcepsilonR1 complex (2xFcepsilonR1 (2xFCER1G {phosphorylated}:FCER1A:MS4A2 {phosphorylated}):Allergen:2xIgE:SYK {phosphorylated}:LYN) [MAST CELL])
9. SHC1 [MAST CELL] => SHC1 {phosphorylated} [MAST CELL] (catalysed by FcepsilonR1 complex (2xFcepsilonR1 (2xFCER1G {phosphorylated}:FCER1A:MS4A2 {phosphorylated}):Allergen:2xIgE:SYK {phosphorylated}:LYN) [MAST CELL])
10. PRKCQ-DAG (PRKCQ:DAG) [MAST CELL] => PRKCQ-DAG (PRKCQ {phosphorylated}:DAG) [MAST CELL] (catalysed by FcepsilonR1 complex (2xFcepsilonR1 (2xFCER1G {phosphorylated}:FCER1A:MS4A2 {phosphorylated}):Allergen:2xIgE:SYK {phosphorylated}:LYN) [MAST CELL])
11. LAT2-GRB2-SOS1-SHC1 (NTAL {phosphorylated}:SOS1:GAB2:SHC1 {phosphorylated}:GRB2) [MAST CELL] => LAT2-GRB2-SOS1-SHC1 (NTAL {phosphorylated}:SOS1:SHC1 {phosphorylated}:GAB2 {phosphorylated}:GRB2) [MAST CELL] (catalysed by FcepsilonR1 complex (2xFcepsilonR1 (2xFCER1G {phosphorylated}:FCER1A:MS4A2 {phosphorylated}):Allergen:2xIgE:SYK {phosphorylated}:LYN) [MAST CELL])
12. NTAL {phosphorylated} [MAST CELL] + GRB2-SOS1-SHC1 (SOS1:SHC1 {phosphorylated}:GRB2) [MAST CELL] => LAT2-GRB2-SOS1-SHC1 (SOS1:NTAL {phosphorylated}:SHC1 {phosphorylated}:GRB2) [MAST CELL]
13. LAT2-GRB2-SOS1-SHC1 (SOS1:NTAL {phosphorylated}:SHC1 {phosphorylated}:GRB2) [MAST CELL] + GAB2 [MAST CELL] => LAT2-GRB2-SOS1-SHC1 (NTAL {phosphorylated}:SOS1:GAB2:SHC1 {phosphorylated}:GRB2) [MAST CELL]
14. LAT2 {phosphorylated} [MAST CELL] + GRB2-SOS1-SHC1 (SOS1:SHC1 {phosphorylated}:GRB2) [MAST CELL] => LAT2-GRB2-SOS1-SHC1 (LAT2 {phosphorylated}:SOS1:SHC1 {phosphorylated}:GRB2) [MAST CELL]
15. Ras-GDP (HRAS:GDP) [MAST CELL] => Ras-GTP (HRAS:GTP) [MAST CELL] (catalysed by LAT2-GRB2-SOS1-SHC1 (LAT2 {phosphorylated}:SOS1:SHC1 {phosphorylated}:GRB2) [MAST CELL], IRS1/2-GRB2-SOS1 (GRB2:IRS1/2 {phosphorylated}:SOS1) [MAST CELL])
16. LAT2-GRB2-SOS1-SHC1 (LAT2 {phosphorylated}:SOS1:SHC1 {phosphorylated}:GRB2) [MAST CELL] + GRAP2-LCP2 (GRAP2:LCP2) [MAST CELL] => LAT2-...GRAP2 complex (GRAP2:LCP2:SOS1:SHC1 {phosphorylated}:LAT2 {phosphorylated}:GRB2) [MAST CELL]
17. Ras-GTP (HRAS:GTP) [MAST CELL] => Ras-GDP (HRAS:GDP) [MAST CELL]
18. RAF1 [MAST CELL] => RAF1 {phosphorylated} [MAST CELL] (catalysed by Ras-GTP (HRAS:GTP) [MAST CELL])
19. MAP2K2 [MAST CELL] => MAP2K2 {phosphorylated} [MAST CELL] (catalysed by RAF1 {phosphorylated} [MAST CELL])
20. MAP2K1 [MAST CELL] => MAP2K1 {phosphorylated} [MAST CELL] (catalysed by RAF1 {phosphorylated} [MAST CELL])
21. MAPK3 [MAST CELL] => MAPK3 {phosphorylated} [MAST CELL] (catalysed by MAP2K1 {phosphorylated} [MAST CELL], MAP2K2 {phosphorylated} [MAST CELL])
22. MAPK1 [MAST CELL] => MAPK1 {phosphorylated} [MAST CELL] (catalysed by MAP2K1 {phosphorylated} [MAST CELL], MAP2K2 {phosphorylated} [MAST CELL])
23. MAPK3 {phosphorylated} [MAST CELL] => 2xMAPK3 {phosphorylated} [MAST CELL]
24. PLA2G4A {phosphorylated} [MAST CELL] => PLA2G4A {phosphorylated} [MAST CELL] (catalysed by MAPK3 {phosphorylated} [MAST CELL], MAPK1 {phosphorylated} [MAST CELL])
25. 2xMAPK3 {phosphorylated} [MAST CELL] => 2xMAPK3 {phosphorylated} [NUCLEUS]
26. FOS [NUCLEUS] => FOS {phosphorylated} [NUCLEUS] (catalysed by 2xMAPK3 {phosphorylated} [NUCLEUS], 2xMAPK1 {phosphorylated} [NUCLEUS], MAPK8 {phosphorylated} [NUCLEUS], MAPK9 {phosphorylated} [NUCLEUS], MAPK10 {phosphorylated} [NUCLEUS])
27. JUN {phosphorylated} [NUCLEUS] + FOS {phosphorylated} [NUCLEUS] => JUN-FOS (FOS {phosphorylated}:JUN {phosphorylated}) [NUCLEUS]
28. JUN-FOS (FOS {phosphorylated}:JUN {phosphorylated}) [NUCLEUS] stimulates Gene expression [NUCLEUS]
29. CSF2 [MAST CELL] => CSF2 (several steps; stimulated by Gene expression [NUCLEUS])
30. IL13 [MAST CELL] => IL13 (several steps; stimulated by Gene expression [NUCLEUS])
31. TNF [MAST CELL] => TNF (several steps; stimulated by Gene expression [NUCLEUS])
32. IL3 [MAST CELL] => IL3 (several steps; stimulated by Gene expression [NUCLEUS])
33. IL5 [MAST CELL] => IL5 (several steps; stimulated by Gene expression [NUCLEUS])
34. IL13 + IL13RA1-TYK2 (TYK2:IL13RA1) [MAST CELL] => IL13RA1-TYK2 (IL13:IL13RA1:TYK2) [MAST CELL]
35. IL4R-JAK1 (IL4R:JAK1) [MAST CELL] + IL13RA1-TYK2 (IL13:IL13RA1:TYK2) [MAST CELL] => IL13R (JAK1 {phosphorylated}:IL13:IL4R:IL13RA1:TYK2) [MAST CELL]
36. STAT3 [MAST CELL] => STAT3 {phosphorylated} [MAST CELL] (catalysed by IL13R (JAK1 {phosphorylated}:IL13:IL4R:IL13RA1:TYK2) [MAST CELL])
37. STAT6 [MAST CELL] => STAT6 {phosphorylated} [MAST CELL] (catalysed by IL4R type I (T cell, NK cell) (JAK1 {phosphorylated}:IL4R:IL4:JAK3 {phosphorylated}:IL2RG) [MAST CELL], IL4R type II (IL4R:IL13RA1:JAK1 {phosphorylated}:IL4:TYK2) [MAST CELL], IL13R (JAK1 {phosphorylated}:IL13:IL4R:IL13RA1:TYK2) [MAST CELL])
38. STAT3 {phosphorylated} [MAST CELL] => 2xSTAT3 {phosphorylated} [MAST CELL]
39. 2xSTAT3 {phosphorylated} [MAST CELL] => 2xSTAT3 {phosphorylated} [NUCLEUS]
40. STAT6 {phosphorylated} [MAST CELL] => 2xSTAT6 {phosphorylated} [MAST CELL]
41. 2xSTAT6 {phosphorylated} [MAST CELL] => 2xSTAT6 {phosphorylated} [NUCLEUS]
42. (synthesis) => GATA3 mRNA [NUCLEUS] (requires GATA3 gene [NUCLEUS] and 2xSTAT6 {phosphorylated} [NUCLEUS])
43. (synthesis) => GATA3 [NUCLEUS] (requires GATA3 mRNA [NUCLEUS])
44. (synthesis) => IL4 mRNA [NUCLEUS] (requires IL4 gene [NUCLEUS] and GATA3 [NUCLEUS])
45. IL4 mRNA [NUCLEUS] => FCER1A [MAST CELL]
46. (synthesis) => IL4 [MAST CELL] (requires FCER1A [MAST CELL])
47. IL4 [MAST CELL] => IL4
48. IL4R-JAK1 (IL4R:JAK1) [MAST CELL] + IL4 => IL4R-JAK1 (JAK1:IL4:IL4R) [MAST CELL]
49. IL4R-JAK1 (JAK1:IL4:IL4R) [MAST CELL] + IL13RA1-TYK2 (TYK2:IL13RA1) [MAST CELL] => IL4R type II (IL4R:IL13RA1:JAK1 {phosphorylated}:IL4:TYK2) [MAST CELL]
50. IL4R-JAK1 (JAK1:IL4:IL4R) [MAST CELL] + IL2RG-JAK3 (JAK3:IL2RG) [MAST CELL] => IL4R type I (T cell, NK cell) (JAK1 {phosphorylated}:IL4R:IL4:JAK3 {phosphorylated}:IL2RG) [MAST CELL]
51. IRS1/2 [MAST CELL] => IRS1/2 {phosphorylated} [MAST CELL] (catalysed by IL4R type I (T cell, NK cell) (JAK1 {phosphorylated}:IL4R:IL4:JAK3 {phosphorylated}:IL2RG) [MAST CELL], IL4R type II (IL4R:IL13RA1:JAK1 {phosphorylated}:IL4:TYK2) [MAST CELL])
52. INPP5D [MAST CELL] => INPP5D {phosphorylated} [MAST CELL] (stimulated by IL4R type I (T cell, NK cell) (JAK1 {phosphorylated}:IL4R:IL4:JAK3 {phosphorylated}:IL2RG) [MAST CELL], IL4R type II (IL4R:IL13RA1:JAK1 {phosphorylated}:IL4:TYK2) [MAST CELL])
53. IRS1/2 {phosphorylated} [MAST CELL] + GRB2-SOS1 (SOS1:GRB2) [MAST CELL] => IRS1/2-GRB2-SOS1 (GRB2:IRS1/2 {phosphorylated}:SOS1) [MAST CELL]
54. FES [MAST CELL] + IL4R type I (T cell, NK cell) (JAK1 {phosphorylated}:IL4R:IL4:JAK3 {phosphorylated}:IL2RG) [MAST CELL] => IL4R type I (T cell, NK cell) (JAK3 {phosphorylated}:JAK1 {phosphorylated}:IL2RG:IL4:IL4R:FES) [MAST CELL]
55. IL4R type I (T cell, NK cell) (JAK3 {phosphorylated}:JAK1 {phosphorylated}:IL2RG:IL4:IL4R:FES) [MAST CELL] + IRS2 [MAST CELL] => IL4R type I (T cell, NK cell) (JAK3 {phosphorylated}:IL4:FES:IL4R:JAK1 {phosphorylated}:IRS2:IL2RG) [MAST CELL]
56. Phosphatidylcholine [MAST CELL] => Arachidonate [MAST CELL] (catalysed by PLA2G4A {phosphorylated} [MAST CELL])
57. Plasmanylcholine [MAST CELL] => Lyso-PAF [MAST CELL] (catalysed by PLA2G4A {phosphorylated} [MAST CELL])
58. Arachidonate [MAST CELL] => PGG2 [MAST CELL] (catalysed by 2xPTGS1 [MAST CELL], 2xPTGS2 [MAST CELL])
59. Arachidonate [MAST CELL] => 5(S)-HpETE [MAST CELL] (catalysed by ALOX5-FLAP (ALOX5AP:ALOX5) [MAST CELL])
60. Arachidonate [MAST CELL] => 12(S)-HpETE [MAST CELL] (catalysed by ALOX12 [MAST CELL], ALOX15 [MAST CELL])
61. Arachidonate [MAST CELL] => 12(R)-HpETE [MAST CELL] (catalysed by ALOX12B [MAST CELL])
62. Arachidonate [MAST CELL] => 15(S)-HpETE [MAST CELL] (catalysed by ALOX15 [MAST CELL], ALOX15B [MAST CELL])
63. PGG2 [MAST CELL] => PGH2 [MAST CELL] (catalysed by 2xPTGS1 [MAST CELL], 2xPTGS2 [MAST CELL])
64. PGH2 [MAST CELL] => PGF2alpha [MAST CELL] (catalysed by AKR1C3 [MAST CELL])
65. PGH2 [MAST CELL] => PGD2 [MAST CELL] (catalysed by PTGDS [MAST CELL], 2xHPGDS [MAST CELL])
66. PGH2 [MAST CELL] => TXA2 [MAST CELL] (catalysed by TBXAS1 [MAST CELL])
67. PGH2 [MAST CELL] => PGE2 [MAST CELL] (catalysed by 2xPTGES [MAST CELL], PTGES3 [MAST CELL])
68. PGH2 [MAST CELL] => PGI2 [MAST CELL] (catalysed by PTGIS [MAST CELL])
69. PGH2 [MAST CELL] => 12S-HHTrE [MAST CELL]
70. PGH2 [MAST CELL] => PGF2alpha [MAST CELL] (catalysed by FAM213B [MAST CELL])
71. PGF2alpha [MAST CELL] => 15-keto-PGF2alpha [MAST CELL] (catalysed by 2xHPGD [MAST CELL])
72. PGF2alpha [MAST CELL] => PGF2alpha (catalysed by ABCC4 [MAST CELL])
73. PGD2 [MAST CELL] => 11-epi-PGF2alpha [MAST CELL] (catalysed by AKR1C3 [MAST CELL])
74. PGD2 [MAST CELL] => 15-keto-PGD2 [MAST CELL] (catalysed by 2xHPGD [MAST CELL])
75. PGD2 [MAST CELL] => 15-deoxy-PGD2 [MAST CELL]
76. PGD2 [MAST CELL] => PGJ2 [MAST CELL]
77. PGD2 [MAST CELL] => 11beta-PGF2alpha [MAST CELL]
78. PGD2 [MAST CELL] => PGD2 (catalysed by ABCC2 [MAST CELL])
79. PGJ2 [MAST CELL] => Delta12-PGJ2 [MAST CELL]
80. Delta12-PGJ2 [MAST CELL] => 15-deoxy-Delta12,14-PGJ2 [MAST CELL]
81. TXA2 [MAST CELL] => TXB2 [MAST CELL]
82. TXB2 [MAST CELL] => 11-dehydro-TXB2 [MAST CELL] (catalysed by TXDH [MAST CELL])
83. PGE2 [MAST CELL] => PGF2alpha [MAST CELL] (catalysed by CBR1 [MAST CELL])
84. PGE2 [MAST CELL] => PGE2 (catalysed by ABCC4 [MAST CELL], ABCC1 [MAST CELL], ABCC2 [MAST CELL])
85. PGE2 [MAST CELL] => 15-keto-PGE2 [MAST CELL] (catalysed by 2xHPGD [MAST CELL])
86. PGE2 [MAST CELL] => PGA2 [MAST CELL]
87. PGA2 [MAST CELL] => PGC2 [MAST CELL]
88. PGA2 [MAST CELL] => 15-deoxy-PGA2 [MAST CELL]
89. PGC2 [MAST CELL] => PGB2 [MAST CELL]
90. PGI2 [MAST CELL] => 6-keto-PGF1alpha [MAST CELL]
91. 6-keto-PGF1alpha [MAST CELL] => 15-keto-PGI2 [MAST CELL]
92. 5(S)-HpETE [MAST CELL] => LTA4 [MAST CELL] (catalysed by ALOX5-FLAP (ALOX5AP:ALOX5) [MAST CELL])
93. 5(S)-HpETE [MAST CELL] => 5(S)-HETE [MAST CELL] (catalysed by GPX1 [MAST CELL], GPX2 [MAST CELL], GPX4 [MAST CELL])
94. LTA4 [MAST CELL] => EXA4 [MAST CELL] (catalysed by ALOX15 [MAST CELL])
95. LTA4 [MAST CELL] => 5,6-Epoxytetraene [MAST CELL]
96. LTA4 [MAST CELL] => LTB4 [MAST CELL] (catalysed by LTA4H [MAST CELL])
97. LTA4 [MAST CELL] => LTC4 [MAST CELL] (catalysed by LTC4S [MAST CELL])
98. EXA4 [MAST CELL] => EXC4 [MAST CELL] (catalysed by ALOX5-FLAP (ALOX5AP:ALOX5) [MAST CELL])
99. EXC4 [MAST CELL] => EXC4
100. EXC4 => EXD4 (catalysed by 2xGGT5 [MAST CELL])
101. EXD4 => EXE4 (catalysed by 2xDPEP1 [MAST CELL], 2xDPEP3 [MAST CELL], 2xDPEP2 [MAST CELL])
102. 5,6-Epoxytetraene [MAST CELL] => LXB4 [MAST CELL] (catalysed by ALOX12 [MAST CELL])
103. 5,6-Epoxytetraene [MAST CELL] => LXA4 [MAST CELL] (catalysed by ALOX12 [MAST CELL])
104. LTB4 [MAST CELL] => LTB4 (catalysed by ABCC4 [MAST CELL])
105. LTC4 [MAST CELL] => LTC4 (catalysed by ABCC1 [MAST CELL], ABCC4 [MAST CELL], ABCC2 [MAST CELL], ABCC3 [MAST CELL], ABCC6 [MAST CELL], ABCC10 [MAST CELL], ABCC11 [MAST CELL])
106. LTC4 => LTD4 (catalysed by 2xGGT5 [MAST CELL])
107. LTD4 => LTE4 (catalysed by 2xDPEP1 [MAST CELL], 2xDPEP2 [MAST CELL], 2xDPEP3 [MAST CELL])
108. 5(S)-HETE [MAST CELL] => 5-oxo-ETE [MAST CELL] (catalysed by 5-HEDH [MAST CELL])
109. 5-oxo-ETE [MAST CELL] => 5-oxo-ETE
110. 12(S)-HpETE [MAST CELL] => 12(S)-HETE [MAST CELL]
111. 12(S)-HpETE [MAST CELL] => 12-oxo-ETE [MAST CELL]
112. 12(S)-HpETE [MAST CELL] => Heopxilin A3 [MAST CELL]
113. 12(S)-HpETE [MAST CELL] => Hepoxilin B3 [MAST CELL]
114. Heopxilin A3 [MAST CELL] => Trioxilin A3 [MAST CELL]
115. Hepoxilin B3 [MAST CELL] => Trioxilin B3 [MAST CELL]
116. 12(R)-HpETE [MAST CELL] => 12(R)-HETE [MAST CELL] (catalysed by GPX1 [MAST CELL], GPX2 [MAST CELL], GPX4 [MAST CELL])
117. 15(S)-HpETE [MAST CELL] => 5,6-Epoxytetraene [MAST CELL]
118. 15(S)-HpETE [MAST CELL] => 15(S)-HETE [MAST CELL] (catalysed by GPX1 [MAST CELL], GPX2 [MAST CELL], GPX4 [MAST CELL])
119. 15(S)-HETE [MAST CELL] => 15-oxo-ETE [MAST CELL] (catalysed by 15-HEDH [MAST CELL])
120. Lyso-PAF [MAST CELL] => PAF [MAST CELL] (catalysed by LPCAT2 {phosphorylated} [MAST CELL])
121. PAF [MAST CELL] => PAF (catalysed by ABCB1 [MAST CELL])
122. MAPK1 {phosphorylated} [MAST CELL] => 2xMAPK1 {phosphorylated} [MAST CELL]
123. 2xMAPK1 {phosphorylated} [MAST CELL] => 2xMAPK1 {phosphorylated} [NUCLEUS]
124. LAT2-...GRAP2 complex (GRAP2:LCP2:SOS1:SHC1 {phosphorylated}:LAT2 {phosphorylated}:GRB2) [MAST CELL] + PLCG1 [MAST CELL] => LAT2-...PLC-gamma complex (LCP2:SHC1 {phosphorylated}:SOS1:PLCG1:GRAP2:LAT2 {phosphorylated}:GRB2) [MAST CELL]
125. LAT2-...PLC-gamma complex (LCP2:SHC1 {phosphorylated}:SOS1:PLCG1:GRAP2:LAT2 {phosphorylated}:GRB2) [MAST CELL] => LAT2-...PLC-gamma complex (LCP2 {phosphorylated}:SHC1 {phosphorylated}:SOS1:PLCG1:GRAP2:LAT2 {phosphorylated}:GRB2) [MAST CELL]
126. LAT2-...PLC-gamma complex (LCP2 {phosphorylated}:SHC1 {phosphorylated}:SOS1:PLCG1:GRAP2:LAT2 {phosphorylated}:GRB2) [MAST CELL] + VAV1 [MAST CELL] => LAT2-...VAV complex (VAV1:GRAP2:SOS1:SHC1 {phosphorylated}:PLCG1:LCP2 {phosphorylated}:LAT2 {phosphorylated}:GRB2) [MAST CELL]
127. LAT2-...VAV complex (VAV1:GRAP2:SOS1:SHC1 {phosphorylated}:PLCG1:LCP2 {phosphorylated}:LAT2 {phosphorylated}:GRB2) [MAST CELL] + TEC [MAST CELL] + PI(3,4,5)P3 [MAST CELL] => LAT2-...TEC complex (GRAP2:SHC1 {phosphorylated}:SOS1:LCP2 {phosphorylated}:PLCG1:LAT2 {phosphorylated}:VAV1:GRB2:TEC:PI(3,4,5)P3) [MAST CELL]
128. LAT2-...VAV complex (VAV1:GRAP2:SOS1:SHC1 {phosphorylated}:PLCG1:LCP2 {phosphorylated}:LAT2 {phosphorylated}:GRB2) [MAST CELL] + PI(3,4,5)P3 [MAST CELL] => LAT2-...VAV-P complex (PLCG1:SHC1 {phosphorylated}:GRAP2:SOS1:LCP2 {phosphorylated}:VAV1 {phosphorylated}:GRB2:LAT2 {phosphorylated}:PI(3,4,5)P3) [MAST CELL]
129. PI(4,5)P2 [MAST CELL] => DAG [MAST CELL] + I(1,4,5)P3 [MAST CELL] (catalysed by LAT2-...TEC complex (GRAP2:SHC1 {phosphorylated}:SOS1:LCP2 {phosphorylated}:PLCG1:LAT2 {phosphorylated}:VAV1:GRB2:TEC:PI(3,4,5)P3) [MAST CELL])
130. 2xITPR2 [ENDOPLASMIC RETICULUM] + I(1,4,5)P3 [MAST CELL] => ITPR1-IP3 (2xITPR2:I(1,4,5)P3) [ENDOPLASMIC RETICULUM]
131. 2xITPR3 [ENDOPLASMIC RETICULUM] + I(1,4,5)P3 [MAST CELL] => ITPR1-IP3 (2xITPR3:I(1,4,5)P3) [ENDOPLASMIC RETICULUM]
132. 2xITPR1 [ENDOPLASMIC RETICULUM] + I(1,4,5)P3 [MAST CELL] => ITPR1-IP3 (2xITPR1:I(1,4,5)P3) [ENDOPLASMIC RETICULUM]
133. I(1,4,5)P3 [MAST CELL] => PI(3,4,5)P3 [MAST CELL]
134. Ca2+ [ENDOPLASMIC RETICULUM] => Ca2+ [MAST CELL] (catalysed by ITPR1-IP3 (2xITPR3:I(1,4,5)P3) [ENDOPLASMIC RETICULUM], ITPR1-IP3 (2xITPR2:I(1,4,5)P3) [ENDOPLASMIC RETICULUM], ITPR1-IP3 (2xITPR1:I(1,4,5)P3) [ENDOPLASMIC RETICULUM])
135. CALM1 [MAST CELL] + Ca2+ [MAST CELL] => Calmodulin (CALM1:Ca2+) [MAST CELL]
136. Ca2+ [MAST CELL] stimulates Mast cell degranulation [MAST CELL]
137. Ca2+ [MAST CELL] => Ca2+
138. TPSB2 [MAST CELL] => TPSB2 (several steps; stimulated by Mast cell degranulation [MAST CELL])
139. Histamine [MAST CELL] => Histamine (several steps; stimulated by Mast cell degranulation [MAST CELL])
140. Heparin [MAST CELL] => Heparin (several steps; stimulated by Mast cell degranulation [MAST CELL])
141. TPSAB1 [MAST CELL] => TPSAB1 (several steps; stimulated by Mast cell degranulation [MAST CELL])
142. Ca2+ => Ca2+ [MAST CELL]
143. Ca2+ => Ca2+ [MAST CELL] (catalysed by TRPC1 [MAST CELL])
144. PI(3,4,5)P3 [MAST CELL] + PDPK1 [MAST CELL] => PIP3-PDPK1 (PDPK1 {phosphorylated}:PI(3,4,5)P3) [MAST CELL]
145. PI(3,4,5)P3 [MAST CELL] + AKT {phosphorylated at S473} [MAST CELL] => PIP3-AKT (AKT {phosphorylated at S473}:PI(3,4,5)P3) [MAST CELL]
146. PI(3,4,5)P3 [MAST CELL] => I(1,4,5)P3 [MAST CELL] (catalysed by PTEN [MAST CELL])
147. PIP3-AKT (AKT {phosphorylated at S473}:PI(3,4,5)P3) [MAST CELL] => PIP3-AKT (AKT {phosphorylated at S473, phosphorylated at T308}:PI(3,4,5)P3) [MAST CELL] (catalysed by PIP3-PDPK1 (PDPK1 {phosphorylated}:PI(3,4,5)P3) [MAST CELL])
148. PIP3-AKT (AKT {phosphorylated at S473, phosphorylated at T308}:PI(3,4,5)P3) [MAST CELL] => AKT {phosphorylated at S473, phosphorylated at T308} [MAST CELL] + PI(3,4,5)P3 [MAST CELL]
149. AKT {phosphorylated at S473, phosphorylated at T308} [MAST CELL] => AKT {phosphorylated at S473, phosphorylated at T308} [NUCLEUS]
150. AKT {phosphorylated at S473, phosphorylated at T308} [NUCLEUS] stimulates Gene expression [NUCLEUS]
151. DAG [MAST CELL] + PRKCQ [MAST CELL] => PRKCQ-DAG (PRKCQ:DAG) [MAST CELL]
152. LAT2-...VAV-P complex (PLCG1:SHC1 {phosphorylated}:GRAP2:SOS1:LCP2 {phosphorylated}:VAV1 {phosphorylated}:GRB2:LAT2 {phosphorylated}:PI(3,4,5)P3) [MAST CELL] + RAC1-GDP (RAC1:GDP) [MAST CELL] => LAT2-...RAC1 complex (RAC1-GDP (RAC1:GTP):SOS1:PLCG1:LCP2 {phosphorylated}:SHC1 {phosphorylated}:GRAP2:VAV1 {phosphorylated}:LAT2 {phosphorylated}:GRB2:PI(3,4,5)P3) [MAST CELL] (catalysed by LAT2-...VAV-P complex (PLCG1:SHC1 {phosphorylated}:GRAP2:SOS1:LCP2 {phosphorylated}:VAV1 {phosphorylated}:GRB2:LAT2 {phosphorylated}:PI(3,4,5)P3) [MAST CELL])
153. 2xPAK3 [MAST CELL] => 2xPAK3 {phosphorylated} [MAST CELL] (catalysed by LAT2-...RAC1 complex (RAC1-GDP (RAC1:GTP):SOS1:PLCG1:LCP2 {phosphorylated}:SHC1 {phosphorylated}:GRAP2:VAV1 {phosphorylated}:LAT2 {phosphorylated}:GRB2:PI(3,4,5)P3) [MAST CELL])
154. 2xPAK1 [MAST CELL] => 2xPAK1 {phosphorylated} [MAST CELL] (catalysed by LAT2-...RAC1 complex (RAC1-GDP (RAC1:GTP):SOS1:PLCG1:LCP2 {phosphorylated}:SHC1 {phosphorylated}:GRAP2:VAV1 {phosphorylated}:LAT2 {phosphorylated}:GRB2:PI(3,4,5)P3) [MAST CELL])
155. 2xPAK2 [MAST CELL] => 2xPAK2 {phosphorylated} [MAST CELL] (catalysed by LAT2-...RAC1 complex (RAC1-GDP (RAC1:GTP):SOS1:PLCG1:LCP2 {phosphorylated}:SHC1 {phosphorylated}:GRAP2:VAV1 {phosphorylated}:LAT2 {phosphorylated}:GRB2:PI(3,4,5)P3) [MAST CELL])
156. MAP3K1 [MAST CELL] => MAP3K1 {phosphorylated} [MAST CELL] (stimulated by 2xPAK1 {phosphorylated} [MAST CELL], 2xPAK2 {phosphorylated} [MAST CELL], 2xPAK3 {phosphorylated} [MAST CELL])
157. MAP2K7 [MAST CELL] => MAP2K7 {phosphorylated} [MAST CELL] (catalysed by MAP3K1 {phosphorylated} [MAST CELL])
158. MAP2K4 [MAST CELL] => MAP2K4 {phosphorylated} [MAST CELL] (catalysed by MAP3K1 {phosphorylated} [MAST CELL])
159. MAPK10 [MAST CELL] => MAPK10 {phosphorylated} [MAST CELL] (catalysed by MAP2K4 {phosphorylated} [MAST CELL] or MAP2K7 {phosphorylated} [MAST CELL])
160. MAPK9 [MAST CELL] => MAPK9 {phosphorylated} [MAST CELL] (catalysed by MAP2K4 {phosphorylated} [MAST CELL] or MAP2K7 {phosphorylated} [MAST CELL])
161. MAPK8 [MAST CELL] => MAPK8 {phosphorylated} [MAST CELL] (catalysed by MAP2K4 {phosphorylated} [MAST CELL] or MAP2K7 {phosphorylated} [MAST CELL])
162. MAPK10 {phosphorylated} [MAST CELL] => MAPK10 {phosphorylated} [NUCLEUS]
163. JUN [NUCLEUS] => JUN {phosphorylated} [NUCLEUS] (catalysed by MAPK8 {phosphorylated} [NUCLEUS], MAPK9 {phosphorylated} [NUCLEUS], MAPK10 {phosphorylated} [NUCLEUS])
164. MAPK9 {phosphorylated} [MAST CELL] => MAPK9 {phosphorylated} [NUCLEUS]
165. MAPK8 {phosphorylated} [MAST CELL] => MAPK8 {phosphorylated} [NUCLEUS]
166. SHC1 {phosphorylated} [MAST CELL] + GRB2-SOS1 (SOS1:GRB2) [MAST CELL] => GRB2-SOS1-SHC1 (SOS1:SHC1 {phosphorylated}:GRB2) [MAST CELL]
167. PRKCQ-DAG (PRKCQ {phosphorylated}:DAG) [MAST CELL] => PRKCQ-DAG (PRKCQ {phosphorylated}:DAG) [MAST CELL]
168. PRKCQ-DAG (PRKCQ {phosphorylated}:DAG) [MAST CELL] + CARD11 [MAST CELL] => PRKCQ-CARD11 (PRKCQ {phosphorylated}:CARD11 {phosphorylated}:DAG) [MAST CELL]
169. PRKCQ-CARD11 (PRKCQ {phosphorylated}:CARD11 {phosphorylated}:DAG) [MAST CELL] => PRKCQ-CARD11 (2xCARD11 {phosphorylated}:PRKCQ {phosphorylated}:DAG) [MAST CELL] (several steps)
170. PRKCQ-CARD11 (2xCARD11 {phosphorylated}:PRKCQ {phosphorylated}:DAG) [MAST CELL] + BCL10-MALT1 (BCL10:MALT1) [MAST CELL] => CBM complex (2xCARD11 {phosphorylated}:MALT1:PRKCQ {phosphorylated}:BCL10:DAG) [MAST CELL]
171. CBM complex (2xCARD11 {phosphorylated}:MALT1:PRKCQ {phosphorylated}:BCL10:DAG) [MAST CELL] => CBM complex (2xCARD11 {phosphorylated}:2xBCL10:2xMALT1:PRKCQ {phosphorylated}:DAG) [MAST CELL] (several steps)
172. CBM complex (2xCARD11 {phosphorylated}:2xBCL10:2xMALT1:PRKCQ {phosphorylated}:DAG) [MAST CELL] + TRAF6 [MAST CELL] + UBE2N-UBE2V1 (UBE2V1:UBE2N) [MAST CELL] => PKC-theta... TRAF6 (2xMALT1:2xCARD11 {phosphorylated}:2xBCL10:UBE2N:UBE2V1:PRKCQ {phosphorylated}:TRAF6:DAG) [MAST CELL]
173. PKC-theta... TRAF6 (2xMALT1:2xCARD11 {phosphorylated}:2xBCL10:UBE2N:UBE2V1:PRKCQ {phosphorylated}:TRAF6:DAG) [MAST CELL] + TAB1-TAB2/3-TAK1 (TAK1:TAB1:TAB2) [MAST CELL] => PKC-theta... TAK1 (2xCARD11 {phosphorylated}:2xBCL10:2xMALT1:TAK1:TAB1:UBE2V1:TRAF6:UBE2N:PRKCQ {phosphorylated}:DAG:TAB2) [MAST CELL]
174. PKC-theta... TAK1 (2xCARD11 {phosphorylated}:2xBCL10:2xMALT1:TAK1:TAB1:UBE2V1:TRAF6:UBE2N:PRKCQ {phosphorylated}:DAG:TAB2) [MAST CELL] => PKC-theta... TAK1 (TAK1 {phosphorylated}:2xMALT1:2xBCL10:2xCARD11 {phosphorylated}:TRAF6:TAB1 {phosphorylated}:PRKCQ {phosphorylated}:UBE2N:UBE2V1:TAB2 {phosphorylated}:DAG) [MAST CELL] (several steps)
175. IKKalpha-IKKbeta-NEMO (2xCHUK:2xIKBKB:2xIKBKG) [MAST CELL] => IKKalpha-IKKbeta-NEMO (2xIKBKG:2xCHUK:2xIKBKB {phosphorylated}) [MAST CELL] (catalysed by PKC-theta... TAK1 (TAK1 {phosphorylated}:2xMALT1:2xBCL10:2xCARD11 {phosphorylated}:TRAF6:TAB1 {phosphorylated}:PRKCQ {phosphorylated}:UBE2N:UBE2V1:TAB2 {phosphorylated}:DAG) [MAST CELL])
176. IkappaBalpha-NFkappaB (NFKBIA {phosphorylated}:RELA:NFKB1) [MAST CELL] => NFkappaB complex (RELA:NFKB1) [MAST CELL] + NFKBIA {phosphorylated} [MAST CELL] (catalysed by IKKalpha-IKKbeta-NEMO (2xIKBKG:2xCHUK:2xIKBKB {phosphorylated}) [MAST CELL])
177. NFkappaB complex (RELA:NFKB1) [MAST CELL] => NFkappaB complex (NFKB1:RELA) [NUCLEUS]
178. NFkappaB complex (NFKB1:RELA) [NUCLEUS] stimulates Gene expression [NUCLEUS]
179. IL4R + JAK1 [MAST CELL] => IL4R-JAK1 (IL4R:JAK1) [MAST CELL]
180. JAK3 [MAST CELL] + IL2RG [MAST CELL] => IL2RG-JAK3 (JAK3:IL2RG) [MAST CELL]
181. LPCAT2 [MAST CELL] => LPCAT2 {phosphorylated} [MAST CELL] (stimulated by Inflammation [MAST CELL])

Genes: CARD11, MALT1, PRKCQ, BCL10, RELA, NFKB1, FOS, JUN, FCER1G, MS4A2, FCER1A, GRB2, IRS1, SOS1, JAK3, IL4, FES, IL4R, JAK1, IRS2, IL2RG, TAB1, TAB2, IGHE, LYN, VAV1, GRAP2, SHC1, PLCG1, LCP2, LAT2, ITPR3, GAB2, AKT1, UBE2V1, TRAF6, UBE2N, TYK2, IL13RA1, RAC1, HRAS, TEC, CALM1, ITPR2, ALOX5AP, ALOX5, PDPK1, SYK, ITPR1, IL13, NFKBIA, IKBKG, CHUK, IKBKB, PAK2, MAPK9, DPEP2, ABCC1, MAPK10, STAT6, PTGS2, IL5, PTGIS, ALOX15, GPX2, CSF2, MAP3K1, LPCAT2, ABCC11, PTGES3, PRXL2B, TBXAS1, MAPK3, INPP5D, PTGS1, ABCC2, MAPK8, MAP2K7, PTEN, PTGES, PAK3, ALOX12B, TPSAB1, IL3, ALOX12, GGT5, DPEP3, GPX1, ABCC3, MAP2K1, STAT3, MAPK1, PLA2G4A, GATA3, CBR1, ALOX15B, TNF, TPSB2, HPGD, PAK1, MAP2K2, ABCC4, LTC4S, GPX4, PTGDS, ABCC6, AKR1C3, MAP2K4, TRPC1, LTA4H, RAF1, DPEP1, HPGDS, ABCC10, ABCB1

Small molecules and drugs: DAG, I(1,4,5)P3, PI(3,4,5)P3, GTP, Ca2+, GDP, Heparin, 15-keto-PGI2, 5-oxo-ETE, 15(S)-HpETE, PGD2, PGA2, PGE2, LTA4, EXC4, 12S-HHTrE, Heopxilin A3, PAF, 12(R)-HpETE, PGJ2, EXD4, 5,6-Epoxytetraene, EXE4, Histamine, 15-keto-PGF2alpha, Trioxilin A3, Plasmanylcholine, 12(R)-HETE, EXA4, LTD4, PGI2, LTE4, 5(S)-HpETE, LXA4, 11beta-PGF2alpha, Lyso-PAF, PGF2alpha, 15-deoxy-PGA2, 15-oxo-ETE, TXB2, 11-epi-PGF2alpha, PGB2, 15-keto-PGD2, TXA2, LTC4, 15-deoxy-Delta12,14-PGJ2, 5(S)-HETE, 6-keto-PGF1alpha, 15-deoxy-PGD2, Trioxilin B3, Arachidonate, 12(S)-HETE, 15-keto-PGE2, 12-oxo-ETE, 12(S)-HpETE, PI(4,5)P2, LTB4, Delta12-PGJ2, PGC2, LXB4, 15(S)-HETE, Hepoxilin B3, PGG2, 11-dehydro-TXB2, Phosphatidylcholine, PGH2

Outcomes and processes: Inflammation, Mast cell degranulation, Gene expression

Map: mast-cell module (process level)
AsthmaMap.